Complex: CTNNB1-EP300-TCF4 complex
Species: Homo sapiens
Database: CORUM
Functions: DNA-templated transcription
Cell line: human cancer cells (HCT116 cells; SW480 cells; LNCaP cells; PC3 cells; MCF7 cells)
Purification: coimmunoprecipitation; far western blotting; chromatin immunoprecipitation assay
Reference: PMID 15782138

Subunits (3):
- CTNNB1 (catenin beta 1): Catenin beta-1
- EP300 (EP300 lysine acetyltransferase): Histone acetyltransferase p300
- TCF4 (transcription factor 4): Transcription factor 4
